Automatic matches of the figure's words to Homo sapiens gene names (unchecked): RBX1, CUL3, GSK3B, NQO1

Caption: Nrf2/ARE pathway during basal and stressed conditions. During homeostatic conditions Nrf2 remains in tethering with Keap1 and Cul3-Rbx1-E2 ligase and undergoes proteasome degradation through ubiquitination. In normal brain functioning, mild ROS production dissociates Nrf2 from Keap1 and translocate it to the nucleus. After nuclear translocation, it binds with ARE to transcribe genes of various antioxidants enzymes to combat deleterious effects of ROS. On contrary during chronic stress, increased activity of inflammatory cascades and GSK-3β increased Nrf2 proteasome degradation via ubiquitination. Nrf2, nuclear factor (erythroid-derived 2)-like 2; Keap1, Kelch-like ECH associated protein-1; Cul-3, cullin 3; ROS, reactive oxygen species; ARE, antioxidant response element; Rbx1, ring box-1; E2, E2 ubiquitin-conjugating enzyme; Ub, ubiquitin.
Paper: Quinolinic Acid and Nuclear Factor Erythroid 2-Related Factor 2 in Depression: Role in Neuroprogression. Yashika Bansal, et al. Front Pharmacol. 2019;10:452. PMC6536572, F3
Pathway figure: Nrf2/ARE pathway during basal and stressed conditions
